iJN678: Pentose phosphate pathway
Organism: Synechocystis sp. PCC 6803
13 reactions and 11 genes.

reaction | equation | compartment | EC | gene rule | PMID
Deoxyribokinase | ATP + Deoxyribose => 2-Deoxy-D-ribose 5-phosphate + ADP + H+ | cytosol | 2.7.1.15 | - | -
Deoxyribose-phosphate aldolase | 2-Deoxy-D-ribose 5-phosphate => Acetaldehyde + Glyceraldehyde 3-phosphate | cytosol | 4.1.2.4 | deoC | -
Transaldolase | Glyceraldehyde 3-phosphate + Sedoheptulose 7-phosphate <=> D-Erythrose 4-phosphate + D-Fructose 6-phosphate | cytosol | 2.2.1.2 | talB | -
Transketolase | D-Erythrose 4-phosphate + D-Xylulose 5-phosphate <=> D-Fructose 6-phosphate + Glyceraldehyde 3-phosphate | cytosol | 2.2.1.1 | tktA | -
Transketolase | Alpha-D-Ribose 5-phosphate + D-Xylulose 5-phosphate <=> Glyceraldehyde 3-phosphate + Sedoheptulose 7-phosphate | cytosol | 2.2.1.1 | tktA | -
Glucose 6-phosphate dehydrogenase | D-Glucose 6-phosphate + NADP+ => 6-phospho-D-glucono-1,5-lactone + H+ + NADPH | cytosol | 1.1.1.363, 1.1.1.49 | zwf | -
6-phosphogluconolactonase | 6-phospho-D-glucono-1,5-lactone + H2O => 6-Phospho-D-gluconate + H+ | cytosol | 3.1.1.31 | devB | -
Phosphogluconate dehydrogenase | 6-Phospho-D-gluconate + NADP+ => CO2 + NADPH + D-Ribulose 5-phosphate | cytosol | 1.1.1.44, 1.1.1.351 | gnd | -
Ribulose 5-phosphate 3-epimerase | D-Ribulose 5-phosphate <=> D-Xylulose 5-phosphate | cytosol | 5.1.3.1 | cfxE | -
Ribose-5-phosphate isomerase | Alpha-D-Ribose 5-phosphate <=> D-Ribulose 5-phosphate | cytosol | 5.3.1.6 | rpiA or rpiB | -
Phosphopentomutase | Alpha-D-Ribose 1-phosphate <=> Alpha-D-Ribose 5-phosphate | cytosol | 5.4.2.7, 5.4.2.2 | sll1758 | -
Phosphoribosylpyrophosphate synthetase | ATP + Alpha-D-Ribose 5-phosphate <=> AMP + H+ + 5-Phospho-alpha-D-ribose 1-diphosphate | cytosol | 2.7.6.1 | prsA | -
Ribokinase | ATP + D-Ribose => ADP + H+ + Alpha-D-Ribose 5-phosphate | cytosol | 2.7.1.15 | - | -